Farnesyl diphosphate biosynthesis in Arabidopsis thaliana (Mouse-ear cress)

Class: Isoprenoid biosynthesis

Sub-pathway: farnesyl diphosphate from geranyl diphosphate and isopentenyl diphosphate
Step 1 of 1: Geranylgeranyl pyrophosphate synthase 7, chloroplastic, gene At2g18620, UniProt Q9ZU77, EC 2.5.1.-, 2.5.1.1, 2.5.1.29, 2.5.1.10
  isopentenyl diphosphate + dimethylallyl diphosphate = (2E)-geranyl diphosphate + diphosphate [RHEA:22408]
  isopentenyl diphosphate + (2E)-geranyl diphosphate = (2E,6E)-farnesyl diphosphate + diphosphate [RHEA:19361]
  isopentenyl diphosphate + (2E,6E)-farnesyl diphosphate = (2E,6E,10E)-geranylgeranyl diphosphate + diphosphate [RHEA:17653]
  Cofactors: Mg(2+)
  Location: Plastid, chloroplast
Step 1 of 1: Putative geranylgeranyl pyrophosphate synthase 8, chloroplastic, gene At3g14510, UniProt Q9LRR0, EC 2.5.1.-, 2.5.1.1, 2.5.1.29, 2.5.1.10
  isopentenyl diphosphate + dimethylallyl diphosphate = (2E)-geranyl diphosphate + diphosphate [RHEA:22408]
  isopentenyl diphosphate + (2E)-geranyl diphosphate = (2E,6E)-farnesyl diphosphate + diphosphate [RHEA:19361]
  isopentenyl diphosphate + (2E,6E)-farnesyl diphosphate = (2E,6E,10E)-geranylgeranyl diphosphate + diphosphate [RHEA:17653]
  Cofactors: Mg(2+)
  Location: Plastid, chloroplast
  Function: Catalyzes the trans-addition of the three molecules of IPP onto DMAPP to form geranylgeranyl pyrophosphate.
Step 1 of 1: Geranylgeranyl pyrophosphate synthase 10, mitochondrial, gene At3g20160, UniProt Q9LJY2, EC 2.5.1.-, 2.5.1.1, 2.5.1.29, 2.5.1.10
  isopentenyl diphosphate + dimethylallyl diphosphate = (2E)-geranyl diphosphate + diphosphate [RHEA:22408]
  isopentenyl diphosphate + (2E)-geranyl diphosphate = (2E,6E)-farnesyl diphosphate + diphosphate [RHEA:19361]
  isopentenyl diphosphate + (2E,6E)-farnesyl diphosphate = (2E,6E,10E)-geranylgeranyl diphosphate + diphosphate [RHEA:17653]
  Cofactors: Mg(2+)
  Location: Mitochondrion
  Function: Catalyzes the trans-addition of the three molecules of IPP onto DMAPP to form geranylgeranyl pyrophosphate.
Step 1 of 1: Geranylgeranyl pyrophosphate synthase 11, chloroplastic, gene At3g29430, UniProt Q9LIA0, EC 2.5.1.-, 2.5.1.1, 2.5.1.29, 2.5.1.10
  isopentenyl diphosphate + dimethylallyl diphosphate = (2E)-geranyl diphosphate + diphosphate [RHEA:22408]
  isopentenyl diphosphate + (2E)-geranyl diphosphate = (2E,6E)-farnesyl diphosphate + diphosphate [RHEA:19361]
  isopentenyl diphosphate + (2E,6E)-farnesyl diphosphate = (2E,6E,10E)-geranylgeranyl diphosphate + diphosphate [RHEA:17653]
  Cofactors: Mg(2+)
  Location: Plastid, chloroplast
Step 1 of 1: Geranylgeranyl pyrophosphate synthase 12, chloroplastic, gene At3g32040, UniProt Q9LHR4, EC 2.5.1.-, 2.5.1.1, 2.5.1.29, 2.5.1.10
  isopentenyl diphosphate + dimethylallyl diphosphate = (2E)-geranyl diphosphate + diphosphate [RHEA:22408]
  isopentenyl diphosphate + (2E)-geranyl diphosphate = (2E,6E)-farnesyl diphosphate + diphosphate [RHEA:19361]
  isopentenyl diphosphate + (2E,6E)-farnesyl diphosphate = (2E,6E,10E)-geranylgeranyl diphosphate + diphosphate [RHEA:17653]
  Cofactors: Mg(2+)
  Location: Plastid, chloroplast
  Function: Catalyzes the trans-addition of the three molecules of IPP onto DMAPP to form geranylgeranyl pyrophosphate.
Step 1 of 1: Farnesyl pyrophosphate synthase 1, mitochondrial, gene FPS1 (At5g47770), UniProt Q09152, EC 2.5.1.10, 2.5.1.1
  isopentenyl diphosphate + dimethylallyl diphosphate = (2E)-geranyl diphosphate + diphosphate [RHEA:22408]
  isopentenyl diphosphate + (2E)-geranyl diphosphate = (2E,6E)-farnesyl diphosphate + diphosphate [RHEA:19361]
  Cofactors: Mg(2+)
  Location: Mitochondrion. Cytoplasm
  Function: Catalyzes the sequential condensation of isopentenyl pyrophosphate with the allylic pyrophosphates, dimethylallyl pyrophosphate, and then with the resultant geranylpyrophosphate to the ultimate product farnesyl pyrophosphate.
Step 1 of 1: Farnesyl pyrophosphate synthase 2, gene FPS2 (At4g17190), UniProt Q43315, EC 2.5.1.10, 2.5.1.1
  isopentenyl diphosphate + dimethylallyl diphosphate = (2E)-geranyl diphosphate + diphosphate [RHEA:22408]
  isopentenyl diphosphate + (2E)-geranyl diphosphate = (2E,6E)-farnesyl diphosphate + diphosphate [RHEA:19361]
  Cofactors: Mg(2+)
  Location: Cytoplasm
Step 1 of 1: Geranylgeranyl pyrophosphate synthase 3, chloroplastic, gene GGPP3 (At3g14550), UniProt Q9LUD9, EC 2.5.1.-, 2.5.1.1, 2.5.1.29, 2.5.1.10
  isopentenyl diphosphate + dimethylallyl diphosphate = (2E)-geranyl diphosphate + diphosphate [RHEA:22408]
  isopentenyl diphosphate + (2E)-geranyl diphosphate = (2E,6E)-farnesyl diphosphate + diphosphate [RHEA:19361]
  isopentenyl diphosphate + (2E,6E)-farnesyl diphosphate = (2E,6E,10E)-geranylgeranyl diphosphate + diphosphate [RHEA:17653]
  Cofactors: Mg(2+)
  Location: Plastid, chloroplast
Step 1 of 1: Geranylgeranyl pyrophosphate synthase 4, gene GGPP4 (At2g18640), UniProt Q9SLG2, EC 2.5.1.-, 2.5.1.10, 2.5.1.1, 2.5.1.29
  isopentenyl diphosphate + dimethylallyl diphosphate => (2E)-geranyl diphosphate + diphosphate [RHEA:22408] PMID:10759500, PMID:23729351
  isopentenyl diphosphate + (2E)-geranyl diphosphate => (2E,6E)-farnesyl diphosphate + diphosphate [RHEA:19361] PMID:10759500, PMID:23729351
  isopentenyl diphosphate + (2E,6E)-farnesyl diphosphate => (2E,6E,10E)-geranylgeranyl diphosphate + diphosphate [RHEA:17653] PMID:10759500, PMID:23729351
  Cofactors: Mg(2+)
  Location: Endoplasmic reticulum
  Function: Catalyzes the trans-addition of the three molecules of isopentenyl diphosphate (IPP) onto dimethylallyl diphosphate (DMAPP) to form geranylgeranyl diphosphate.
  Evidence for the pathway: curator inference
Step 1 of 1: Geranylgeranyl pyrophosphate synthase 6, mitochondrial, gene GGPP6 (At1g49530), UniProt O22043, EC 2.5.1.-, 2.5.1.1, 2.5.1.29, 2.5.1.10
  isopentenyl diphosphate + dimethylallyl diphosphate = (2E)-geranyl diphosphate + diphosphate [RHEA:22408]
  isopentenyl diphosphate + (2E)-geranyl diphosphate = (2E,6E)-farnesyl diphosphate + diphosphate [RHEA:19361]
  isopentenyl diphosphate + (2E,6E)-farnesyl diphosphate => (2E,6E,10E)-geranylgeranyl diphosphate + diphosphate [RHEA:17653] PMID:9349257
  Cofactors: Mg(2+)
  Location: Mitochondrion
Step 1 of 1: Heterodimeric geranylgeranyl pyrophosphate synthase large subunit 1, chloroplastic, gene GGPPS1 (At4g36810), UniProt P34802, EC 2.5.1.-, 2.5.1.1, 2.5.1.29, 2.5.1.10
  isopentenyl diphosphate + dimethylallyl diphosphate = (2E)-geranyl diphosphate + diphosphate [RHEA:22408]
  isopentenyl diphosphate + (2E)-geranyl diphosphate = (2E,6E)-farnesyl diphosphate + diphosphate [RHEA:19361]
  isopentenyl diphosphate + (2E,6E)-farnesyl diphosphate => (2E,6E,10E)-geranylgeranyl diphosphate + diphosphate [RHEA:17653] PMID:10759500
  Cofactors: Mg(2+)
  Location: [Isoform 1]: Plastid, chloroplast. [Isoform 2]: Cytoplasm
  Function: Heterodimeric geranyl(geranyl)-diphosphate (GPP) synthase large subunit. In vitro, the large subunit catalyzes mainly the trans-addition of the three molecules of IPP onto DMAPP to form geranylgeranyl pyrophosphate while the small subunit alone is inactive. Upon association of the two subunits, the product profile changes and the production of gerany-diphosphate is strongly increased.
Step 1 of 1: Heterodimeric geranylgeranyl pyrophosphate synthase large subunit 2, gene GGPPS2 (At2g23800), UniProt O04046, EC 2.5.1.-, 2.5.1.1, 2.5.1.29, 2.5.1.10
  isopentenyl diphosphate + dimethylallyl diphosphate = (2E)-geranyl diphosphate + diphosphate [RHEA:22408]
  isopentenyl diphosphate + (2E)-geranyl diphosphate = (2E,6E)-farnesyl diphosphate + diphosphate [RHEA:19361]
  isopentenyl diphosphate + (2E,6E)-farnesyl diphosphate => (2E,6E,10E)-geranylgeranyl diphosphate + diphosphate [RHEA:17653] PMID:9150607
  Cofactors: Mg(2+)
  Location: Endoplasmic reticulum
  Function: Heterodimeric geranyl(geranyl)-diphosphate (GPP) synthase large subunit. In vitro, the large subunit catalyzes mainly the trans-addition of the three molecules of IPP onto DMAPP to form geranylgeranyl pyrophosphate while the small subunit alone is inactive. Upon association of the two subunits, the product profile is not changed.
Step 1 of 1: Geranylgeranyl pyrophosphate synthase 9, chloroplastic, gene GGPPS9 (At3g14530), UniProt Q9LUE1, EC 2.5.1.-, 2.5.1.1, 2.5.1.29, 2.5.1.10
  isopentenyl diphosphate + dimethylallyl diphosphate = (2E)-geranyl diphosphate + diphosphate [RHEA:22408]
  isopentenyl diphosphate + (2E)-geranyl diphosphate = (2E,6E)-farnesyl diphosphate + diphosphate [RHEA:19361]
  isopentenyl diphosphate + (2E,6E)-farnesyl diphosphate = (2E,6E,10E)-geranylgeranyl diphosphate + diphosphate [RHEA:17653]
  Cofactors: Mg(2+)
  Location: Plastid, chloroplast
  Function: Catalyzes the trans-addition of the three molecules of IPP onto DMAPP to form geranylgeranyl pyrophosphate.
